ATP phosphoribosyltransferase (hisG, UniProt P60757)

Organism: Escherichia coli K-12
EC: 2.4.2.17
Copies in the complex: 2

Reactions catalysed:
Phosphoribosyl pyrophosphate + Hydrogen Ion => Pyrophosphate + Phosphoribosyl-ATP

Regulation:
L-Histidine inhibits (-) ATP phosphoribosyltransferase

Function:
Involved in ATP phosphoribosyltransferase activity. Catalyzes the condensation of ATP and 5-phosphoribose 1- diphosphate to form N'-(5'-phosphoribosyl)-ATP (PR-ATP). Has a crucial role in the pathway because the rate of histidine biosynthesis seems to be controlled primarily by regulation of hisG enzymatic activity.